Pathway figure: Overexpression of enzymes in glycolysis and energy metabolic pathways to enhance coenzyme Q10 production in Rhodobacter sphaeroides VK-2-3
Paper: Overexpression of enzymes in glycolysis and energy metabolic pathways to enhance coenzyme Q10 production in Rhodobacter sphaeroides VK-2-3. Long Zhang, et al. Front Microbiol. 2022;13:931470. PMC9412181, F1
Text mining of the figure suggests these Homo sapiens genes: MVK, OGDH, DLST, SDHA, ACLY, DLAT, ADPGK, GCK, GPI, GAPDH

Caption: Simplified diagram of glycolysis, tricarboxylic acid cycle, and the coenzyme Q10 (CoQ10) synthesis pathway. HK, hexokinase; PPGK, polyphosphate glucokinase; GCK, glucokinase; ADPGK, ADP-dependent glucokinase; P, phosphate; GPI, glucose-6-phosphate isomerase; ALDO, fructose-bisphosphate aldolase; PGK, phosphoglycerate kinase; PGAM, 2,3-bisphosphoglycerate-dependent phosphoglycerate mutase; GPMI, 2,3-bisphosphoglycerate-independent phosphoglycerate mutase; ENO, enolase; PK, pyruvate kinase; ACEE, pyruvate dehydrogenase E1 component; DLAT, pyruvate dehydrogenase E2 component; CS, citrate synthase; ACLY, ATP citrate; MDH1, malate dehydrogenase; FUMA, fumarate hydratase; FRDA, fumarate reductase flavoprotein subunit; SDHA, succinate dehydrogenase flavoprotein subunit; LSC1, succinyl-CoA synthetase alpha subunit; SUCD, succinyl-CoA synthetase alpha subunit; AARC, succinyl-CoA: acetate CoA-transferase; DLST, 2-oxoglutarate dehydrogenase E2 component; OGDH, 2-oxoglutarate dehydrogenase E1 component; IDH1, isocitrate dehydrogenase; ACO, aconitate hydratase; PBBA, acetoactyl-CoA thiolase; HMGS, 3-Hydroxy-3-methylglutaryl-coenzyme A synthetase; HMGR, 3-Hydroxy-3-methylglutaryl-coenzyme A reductase; MVK, mevalonate kinase; PMK, phosphomevalonate kinase; MDD, mevalonate 5-pyrophosphate decarboxylase; IspA, farnesyl diphosphate synthase; DPS, isoprenyl diphpsphate synthase; UbiC, chorismate lyase; UbiA, 4-hydroxybenzoate polyprenyltransferase; UbiB, ubiquinone biosynthesis protein; UbiG, 3-demethylubiquinone-9 3-methyltransferase; UbiF, 3-demethoxyubiquinol 3-hydroxylase; UbiH, 2-octaprenyl-6-methoxyphenol hydroxylase; UbiD, 4-hydroxy-3-polyprenylbenzoate decarboxylase; UbiX, 3-octaprenyl-4-hydroxybenzoate carboxy-lyase; UbiE, demethylmenaquinone methyltransferase; DXS, 1-deoxy-D-xylulose-5-phosphate synthase; DXR, 1-deoxy-D-xylulose-5-phosphate reductoisomerase; IspD, 2-C-methyl-D-erythritol 4-phosphate cytidylyltransferase; IspE, 4-diphosphocytidyl-2-C-methyl-D-erythritol kinase; IspF, 2-C-methyl-D-erythritol 2,4-cyclodiphosphate synthase; IspG, (E)-4-hydroxy-3-methylbut-2-enyl-diphosphate synthase; IspH, 4-hydroxy-3-methylbut-2-enyl diphosphate reductase. PFK, PKAC, KdpC, GAPDH, and CoQ10 are the enzymes and metabolites of interest in this study. Solid lines indicate one-step reactions and dashed lines indicate the intermediate multi-step reactions. Two-way arrows represent reversible reactions.
